# S+UBB
Organism: Homo sapiens
Identifier: complex of P0CG47_P59594

Regulation collected from pathway and interaction resources:
- ADRM1+PSMA1+PSMA2+PSMA3+PSMA4+PSMA5+PSMA6+PSMA7+PSMB1+PSMB2+PSMB3+PSMB4+PSMB5+PSMB6+PSMB7+PSMC1+PSMC2+PSMC3+PSMC4+PSMC5+PSMC6+PSMD1+PSMD11+PSMD12+PSMD13+PSMD14+PSMD2+PSMD3+PSMD4+PSMD6+PSMD7+PSMD8+SEM1 complex inhibits S+UBB [SIGNOR; PMID 15571818]